Curated chemical-gene interactions, Comparative Toxicogenomics Database
Organism: Homo sapiens

The compound results in decreased expression of protein:
- CCND1, HIF1A, MKI67, MYC, PECAM1, VEGFA (PMID 34902296)

The compound results in decreased phosphorylation of protein:
- EIF4E, MAPK1, MAPK3 (PMID 34902296)

The compound results in increased expression of protein:
- H2AX (PMID 34902296)

Interactions in context:
- the compound inhibits the reaction [EIF4E protein binds to EIF4G protein] (PMID 34902296)

Effects on cell and tissue processes:
- the compound results in increased apoptotic process, in Lung, Cell Line, Tumor (PMID 34902296)
- [the compound results in increased autophagy] which results in increased autophagosome, in Lung, Cell Line, Tumor (PMID 34902296)
- the compound results in increased autophagy, in Lung, Cell Line, Tumor (PMID 34902296)
- the compound results in decreased cellular metabolic process, in A549 Cells (PMID 34902296)
- the compound results in decreased cellular metabolic process, in Lung, Cell Line, Tumor (PMID 34902296)
- the compound results in increased cellular response to DNA damage stimulus, in Lung, Cell Line, Tumor (PMID 34902296)
- [the compound results in increased cellular response to DNA damage stimulus] which results in increased expression of H2AX protein, in Lung, Cell Line, Tumor (PMID 34902296)
- [the compound affects mitotic cell cycle process] which results in increased G0 to G1 transition, in Lung, Cell Line, Tumor (PMID 34902296)
- the compound affects mitotic cell cycle process, in Lung, Cell Line, Tumor (PMID 34902296)
- the compound results in decreased tube formation, in Human Umbilical Vein Endothelial Cells (PMID 34902296)

Compound: EGPI-1 compound (MeSH C000721090)
